# 8-Hydroxybenzo[a]pyrene
KEGG compound C14557

Properties
* Formula: C20H12O
* Exact mass: 268.0888
* Mol weight: 268.31

Cross-references
* CAS: 13345-26-1
* PubChem: 17395557
* ChEBI: 34493
* J-GLOBAL: J961J
